Reaction: 2-oxoglutarate (MNXM1368744) [side 1] + L-glutamate (MNXM741173) [side 2] = 2-oxoglutarate (MNXM1368744) [side 2] + L-glutamate (MNXM741173) [side 1]
Mass and charge balanced. Transport between compartments.
Compounds:
- 2-oxoglutarate (MNXM1368744; chebi:16810), C5H4O5, charge -2, SMILES O=C([O-])CCC(=O)C(=O)[O-]
- L-glutamate (MNXM741173; chebi:29985), C5H8NO4, charge -1, SMILES [NH3+][C@@H](CCC(=O)[O-])C(=O)[O-]

The same reaction in each source database:
- ModelSEED: L-Glutamate [outside] + 2-Oxoglutarate [inside] = L-Glutamate [inside] + 2-Oxoglutarate [outside]

Names: JM_Cre_570

Source identifiers: ModelSEED rxn34086
MetaNetX MNXR180550
